Channel-forming Otopetrin (OTOP)
Organism: Homo sapiens
Source: TCDB, family

Members (3):
OTOP1, OTOP2, OTOP3